Organism: Pseudomonas aeruginosa PAO1
Location: Cytoplasmic
General function: DNA-templated transcription, initiation, regulation of transcription, DNA-templated, regulation of metal ion transport
Specific function: sigma factor activity, sequence-specific DNA binding transcription factor activity, DNA binding

Protein: probable sigma-70 factor, ECF subfamily (PA0149)